Activin A/Smad signaling pathway
Research Progress on the Role and Mechanism of Action of Activin A in Brain Injury. Xiaojuan Su, et al. Front Neurosci. 2018;12:697. PMC6190887, Figure 1

The activin A/Smad signaling pathway.

Text mining of the figure suggests these Homo sapiens genes: SMAD4, INHBA, ATF4, INHBB, SMAD3, SMAD7, SMAD2, SMAD6, MAPK12, SMAD9, SMAD5, MAPK14, PAGR1, MAPK8, MAPK11, SMAD1, MAPK13
